LINC01816 (Homo sapiens): relations recorded in Comparative Toxicogenomics Database

LINC01816 is affected by CH-223191 [PMID 28655636]; sunitinib [PMID 31533062].